APPBP2-AR complex
Homo sapiens, CORUM

APPBP2 (ARA67/PAT1) functions as a corepressor for the androgen receptor (AR). Interruption of AR cytoplasmic-nuclear shuttling may play a major role in APPBP2-mediated suppression of AR activity.

Synonyms: PAT1-AR complex
Functions: cytoplasm; regulation of DNA-templated transcription; response to testosterone; cellular response to steroid hormone stimulus
Drugs: Using luciferase reporter gene experiments, it was shown that (the non-FDA approved drug) dihydrotestosterone (DHT) increases the activity of the APPBP2-AR complex (PMID: 14729952). However, DHT-induced AR transactivation was suppressed by APPBP2 in a dose dependent manner.
Cell line: COS-1 cells
Purification: two hybrid; coimmunoprecipitation; gst pull down; luminiscence technology
Reference: PMID 14729952

Subunits (2):
- APPBP2 (amyloid beta precursor protein binding protein 2): Amyloid protein-binding protein 2
- AR (androgen receptor): Androgen receptor
